Regulon: Rv1674c regulon
Species: Mycobacterium tuberculosis H37Rv
Database: CoryneRegNet 7
Regulator gene: transcriptional regulator

Activated targets (1):
- Rv1674c, transcriptional regulator: site TCAATTGATTGT, experimental (Minch et al. 2015), PMID 25581030

Repressed targets (1):
- Rv0324, transcriptional regulator: site GTTCCAATGAGCAAT, experimental (Minch et al. 2015), PMID 25581030
